Reaction: H2O2 + Epinine <-> 2 H2O + Oxidized epinine (SABIO-RK)

Armoracia rusticana: peroxidase (EC 1.11.1.7), PRXC1A (P00433). Source: Reactivity of horseradish peroxidase compound II toward substrates: kinetic evidence for a two-step mechanism (PMID 11052672).
  - Epinine + H2O2 => Oxidized epinine + H2O; rate law Ping Pong; 25 °C; Km(H2O2) 2.59e-05 ± 4e-06 M, concentration(unknown compound) 1e-09 M, Vmax 9e-07 ± 1e-07 M s^-1, concentration(Epinine) 0 to 0.025 M, concentration(H2O2) 0 to 0.0002 M, Km(Epinine) 0.0206 ± 0.001 M, kcat 451 ± 51 s^-1